mir19a (ZFIN:ZDB-MIRNAG-050103-6)
GO-CAM causal activity model. Organism: Danio rerio.

Annotated activities:
- dre-mir-19a acts causally upstream of or within retinoic acid receptor signaling pathway (part of somitogenesis) [genetic interaction: PMID 23975936]
- dre-mir-19a acts causally upstream of or within miRNA-mediated post-transcriptional gene silencing [author statement without traceable support: PMID 11679670]
- dre-mir-19a acts causally upstream of or within heart development [genetic interaction: PMID 26657204]
Other statements:
- dre-mir-19a has no recorded location [no data found: GO_REF:0000015]